RHEA:41023: 1-O-hexadecyl-2-acetyl-sn-glycerol + octadecanoyl-CoA = 1-O-hexadecyl-2-acetyl-3-octadecanoyl-sn-glycerol + CoA

Left side:
- 1-O-hexadecyl-2-acetyl-sn-glycerol [1-O-palmityl-2-acetyl-sn-glycerol]: CHEBI:75936; formula C21H42O4, charge 0; SMILES CCCCCCCCCCCCCCCCOC[C@H](CO)OC(C)=O
- octadecanoyl-CoA [stearoyl-CoA(4−)]: CHEBI:57394; formula C39H66N7O17P3S, charge -4; SMILES CCCCCCCCCCCCCCCCCC(=O)SCCNC(=O)CCNC(=O)[C@H](O)C(C)(C)COP(=O)([O-])OP(=O)([O-])OC[C@H]1O[C@@H](n2cnc3c(N)ncnc32)[C@H](O)[C@@H]1OP(=O)([O-])[O-]
Right side:
- 1-O-hexadecyl-2-acetyl-3-octadecanoyl-sn-glycerol [1-palmityl-2-acetyl-3-stearoyl-sn-glycerol]: CHEBI:77677; formula C39H76O5, charge 0; SMILES CCCCCCCCCCCCCCCCCC(=O)OC[C@@H](COCCCCCCCCCCCCCCCC)OC(C)=O
- CoA [coenzyme A(4−)]: CHEBI:57287; formula C21H32N7O16P3S, charge -4; SMILES CC(C)(COP(=O)([O-])OP(=O)([O-])OC[C@H]1O[C@@H](n2cnc3c(N)ncnc32)[C@H](O)[C@@H]1OP(=O)([O-])[O-])[C@@H](O)C(=O)NCCC(=O)NCCS
Reaction SMILES (left to right): CCCCCCCCCCCCCCCCOC[C@H](CO)OC(C)=O.CCCCCCCCCCCCCCCCCC(=O)SCCNC(=O)CCNC(=O)[C@H](O)C(C)(C)COP(=O)([O-])OP(=O)([O-])OC[C@H]1O[C@@H](N2C=NC3=C2N=CN=C3N)[C@H](O)[C@@H]1OP(=O)([O-])[O-]>>CCCCCCCCCCCCCCCCCC(=O)OC[C@@H](COCCCCCCCCCCCCCCCC)OC(C)=O.CC(C)(COP(=O)([O-])OP(=O)([O-])OC[C@H]1O[C@@H](N2C=NC3=C2N=CN=C3N)[C@H](O)[C@@H]1OP(=O)([O-])[O-])[C@@H](O)C(=O)NCCC(=O)NCCS
Status: approved, chemically balanced.

Literature: PMID:3422635
